Organism: Saccharomyces cerevisiae S288c
Source: YEASTRACT+
Targets: 1139 genes: 26 with DNA binding evidence, 1118 with expression evidence, 5 with both
Sign: positive means that the factor raises the gene's expression

ChIP (direct evidence; Wysocki 2004, PMID 14978214). Strain S288c. Genes bound (1):
ARR2

ChIP (direct evidence; Wysocki 2004, PMID 14978214). Strain S288c. Condition: Exponential-phase cells cultivated in YNB growth medium. Genes bound (1):
ARR3

Chip-on-chip (direct evidence; Harbison 2004, PMID 15343339). Strain S288c. Condition: YPD medium; mid-log phase. Genes bound (18):
MATALPHA2, MATALPHA1, YCR041W, HMRA2, DBF4, HIM1, TMA20, YGR190C, NVJ1, VPS55, SDO1, YMR086C-A, PDL32, YMR135W-A, LDS1, PSK1, FIG1, YDR210C-D

Chip-on-chip (direct evidence; Harbison 2004, PMID 15343339). Strain S288c. Genes bound (6):
AAD3, SRL2, AFG2, PET111, GDH3, YDR210C-D

One-hybrid assay (direct evidence; Mok 2008, PMID 18294968). Strain S288c. Condition: in vitro. Genes bound (1):
ARR3

EMSA (direct evidence; Ilina 2008, PMID 18593383). Strain S288c. Condition: in vitro. Genes bound (3):
FRM2, ARR2, ARR3

ChIP (direct evidence; Menezes 2017, PMID 28188921). Strain BY4742. Condition: YPD + 1 mM As(V) for 1 h. Genes bound (1):
ARR2

lacZ - wt vs TF mutant (indirect evidence; Wysocki 2004, PMID 14978214). Strain S288c. Condition: Arsenite stress; Exponential-phase cells cultivated in YNB growth medium supplemented with 1 mM sodium arsenite. Genes negatively regulated (2):
YCF1, GSH1

Northern blot - wt vs TF mutant (indirect evidence; Menezes 2004, PMID 15147884). Strain S288c. Condition: arsenic stress (arsenate and arsenite). Genes positively regulated (3):
YCF1, ARR2, ARR3

lacZ - wt vs TF overexpression (indirect evidence; Di 2007, PMID 17200139). Strain S288c. Condition: As(III) exposure. Genes positively regulated (1):
ARR3

RT-PCR - wt vs TF mutant (indirect evidence; Menezes 2008, PMID 18439143). Strain BY4741. Condition: 2mM Na2HAsO or NaAsO2. Genes negatively regulated (3):
TRX2, GSH1, SOD1

Microarray analysis - WT vs TF Deletion (indirect evidence; Ilina 2008, PMID 18593383). Strain W303-1A. Condition: Exponentially growing cells in YNB minimal medium (0.67% yeast nitrogen base supplemented with auxotrophic requirements and 2% glucose) exposed to 0.2 mM sodium arsenite (AsIII) for 1 h before harvest. Genes negatively regulated (1):
CDC1

Microarray analysis - wt vs TF mutant (indirect evidence; Ilina 2008, PMID 18593383). Strain S288c. Condition: As(III) stress; Exponential-phase cells cultivated in the presence of 0.2 mM As(III) for 1 h. Genes positively regulated (11):
TRS23, CLG1, PMA1, HXT4, BAT1, YHR214W-A, PHO12, MID2, PHO84, HXT2, YAR068W

Microarray analysis - WT vs TF Deletion (indirect evidence; Ilina 2008, PMID 18593383). Strain W303-1A. Condition: Exponentially growing cells in YNB minimal medium (0.67% yeast nitrogen base supplemented with auxotrophic requirements and 2% glucose) exposed to 0.2 mM sodium arsenite (AsIII) for 1 h before harvest. Genes positively regulated (2):
LEU1, HPF1

Microarray analysis - wt vs TF mutant (indirect evidence; Reimand 2010, PMID 20385592). Strain S288c. Condition: YPD medium; mid-log phase. Genes negatively regulated (1):
YML034C-A

RT-PCR - wt vs TF mutant (indirect evidence; Amaral 2013, PMID 24358276). Strain S288c. Condition: BY4741 yap8 with plasmid containing Yap8bZIPL26A protein were collected at early log-phase and exposed to 1mM arsenate (Na2HAsO4.7H2O) for 1h. Genes positively regulated (1):
ARR2

Luciferase - wt vs TF mutant (indirect evidence; Rietzschel 2015, PMID 25368382). Strain S288c. Condition: Cells were grown for 12h in SD medium supplemented with 1mM FeCl2. The luciferase activities were determined and normalized to protein concentration. Cells harboring the empty vector served as a control. Luciferase activities were determined in DELTAyap5 cells harboring plasmids pCCC1-LUX (CCC1 promoter) or pYRE-LUX (hybrid promoter that consists of the two YREs of the CCC1 promoter and the LEU1 cor. Genes positively regulated (1):
CCC1

RT-PCR - wt vs TF mutant (indirect evidence; Ferreira 2015, PMID 26276098). Strain S288c. Condition: Cells were grown to exponential phase cultures (OD600 0.5±0.05) and exposed to 1.5 mM As(III) for 90 min. Genes positively regulated (1):
ARR3

RT-PCR - wt vs TF mutant (indirect evidence; Kumar 2015, PMID 26711267). Strain S288c. Condition: DELTAyap8  cells expressing GFP-Yap8 or GFP–Yap8-C132A/C274A were grown overnight at 30.C in YNB medium with appropriate selection. The overnight cultures were inoculated to fresh medium at an optical density at 600 nm (OD600) of 0.4 and grown until the exponential phase at 30.C. After taking a null sample and exposing the cells to 0.5 mM As(III), samples were collected at 30, 60, 120 min. Genes positively regulated (2):
ARR2, ARR3

RT-PCR - wt vs TF mutant (indirect evidence; da Silva 2018, PMID 30025855). Strain BY4741. Condition: YPD + 5 mM arsenic. Genes negatively regulated (1):
LEU1

RT-PCR - wt vs TF mutant (indirect evidence; da Silva 2018, PMID 30025855). Strain BY4741. Condition: YPD + 2 mM arsenic. Genes positively regulated (2):
ARR2, ARR3

Microarray analysis - wt vs TF mutant (indirect evidence; Haugen 2004, PMID 15575969). Strain BY4741. Condition: Synthetic complete medium after 2h exposure to 100 microM AsIII (30.C). Genes positively regulated (417):
MMS4, YBR099C, MUD1, YSW1, TOS1, TYR1, POP7, YBR184W, YBR190W, RPL21A, ENP1, HIS7, ARO4, SPO23, YBR284W, APA1, SRO9, RRP7, FUS1, MAK32, PET18, MAK31, HTL1, THR4, HCM1,
ADH7, HXT15, THI13, YDL242W, YDL241W, HO, DTD1, YDL185C-A, NRP1, PCL2, SNU23, RPL13A, RPL31A, UBC9, PSA1, MPS1, MRX9, RAD57, VPS41, TMN2, YDR131C, SWI5, CTH1, YDR157W, HOM2,
SUP35, SLY1, REF2, UPC2, RKM4, GIC2, GPI8, YDR341C, YDR355C, SPC110, ARO10, YDR426C, UTP6, KRE28, DSF1, HXT13, CIN8, MAK10, MTC7, SNU13, NUG1, PHM8, MEI4, RSM18, RPL34A,
ARG56, RNR1, ALD5, SER3, TRP2, MAM1, DSE1, PEA2, PUG1, SNZ3, THI5, EMP47, RPL22B, PAU5, GNA1, SAD1, CDC14, RPL2A, RRT5, IRC6, IRC7, YFR057W, VEL1, RTF1, YGL230C,
SDT1, YGL217C, CLG1, ARO8, YGL188C, YGL185C, YGL159W, ARI1, ARO2, CDC20, YGL102C, RAD6, GEP7, RPL24A, CGR1, BIL2, YGR039W, DBF2, CLB1, DAM1, SKN1, YGR151C, RSR1, YGR164W, SER2,
ZPR1, SLI1, RTA1, CCH1, YHB1, SAY1, YGR265W, ECM29, OCA5, SPO11, YHL005C, GPA1, YHR020W, YHR022C, MYO1, CIC1, YHR054C, RSC30, GIC1, RPP1, PAN5, RRP3, STE12, GGA2, EPT1,
ANS1, FUR1, OYE2, YHR180W, SSP1, MNL1, BAT1, IMA3, PAN6, AXL2, HIS5, THS1, RNR3, PRM2, IRR1, RPL2B, SQT1, LYS1, IMA4, YJL220W, HXT9, YJL218W, ACO2, RPS22A, PHS1,
ILV3, BNA1, VPS55, CCT5, EFM3, TTI2, THI11, HXT16, TRP3, LOS1, PRR1, YKL115C, APN1, KTI12, AAT1, MIF2, HOT13, RRP14, YKL069W, OAR1, PHD1, SPC42, PUT3, URB1, MRT4,
MRP17, YKR012C, PRY2, PAM17, YKR070W, PCK1, AYT1, YLL054C, RNP1, ATG10, TPO1, YEH2, SED5, RAD5, NFG1, SPC3, RFU1, RPL10, YLR076C, FMP25, GAL2, YLR112W, HOG1, UPS2, NOP56,
TUB4, CRR1, FRE1, CDC123, YLR217W, UTP13, IFH1, MCM5, SPH1, RPL38, RPP0, ELO3, CTF3, RPS1A, RPL6B, NBP1, YLR458W, ERO1, ERG13, UTP14, IMD4, YML047W-A, PRP39, LFT1, YOX1,
OST6, PLB2, BUD22, ARG7, ILV2, ASC1, YMR172C-A, MMT1, GAS3, RRN9, FCP1, SCW10, GAS1, NIP1, DDI2, SNZ2, THI12, EMW1, TOS6, CLA4, PCL1, WSC2, MRPL17, BNI4, PDR16,
ELA1, YNL226W, ADE12, VID27, MRX7, NPR1, TDA7, NOP13, YNL174W, CUZ1, FPR1, KRE33, NRK1, NMA111, YNL108C, POL1, MKS1, IMP4, RNH201, AQR1, NCE103, ASI3, HRB1, ARE2, MPP6,
BUD17, SOL1, LYS9, MAN2, IMA2, ZPS1, YOL150C, DCP1, SPT20, ARG8, HRP1, SMF1, RPL18A, NDJ1, SPO21, MSH2, MDM20, HST1, INP54, ARG1, YOL057W, GPM3, YOL037C, YOL029C, YAP7,
DNL4, TSR3, HST3, YOR029W, YOR050C, ETT1, THI80, SPR2, RPB8, PNT1, TIM18, RRG7, YOR309C, NOP58, YOR325W, TYE7, YOR387C, FDH1, FEX1, SAM4, YPL264C, BBP1, HFI1, VIK1, YAH1,
YPL251W, RBD2, HUT1, IQG1, CIN2, PUS1, YIG1, PRM3, POS5, MF(ALPHA)1, MRPL40, COX10, DAP1, SVS1, CDC60, RAD53, SPC29, YPL108W, DPC25, RPL21B, ARL3, HAT1, AGC1, YPR044C, TAH18,
CLB2, CTR1, YLH47, RRP9, ASN1, TDA6, MRP2, CSA1, ARR2, YAL037W, MAK16, NTG1, SWC3, MDM10, SPO7, ERP2, YAL004W, YAR053W, YBL077W, UBP13, POL12, STU1, NCL1, MCM2, GAL7,
CDS1, CST26, RDH54, PFF1, YBR075W, RFC5, POL30, ARG3, SCP160, BNA3, IRC8, MTR4, HCA4, YJL032W, MAD2, HXT12, MIP6

Microarray analysis - wt vs TF mutant (indirect evidence; Haugen 2004, PMID 15575969). Strain BY4741. Condition: Synthetic complete medium after 2h exposure to 100 microM AsIII (30.C). Genes negatively regulated (430):
VID24, YBR116C, TKL2, TPS1, AGP2, ATG42, IRA1, ARA1, TBS1, APD1, YPC1, COS111, NGR1, MET8, OM14, VHC1, VVS1, APE3, YBR287W, SUL1, PHO89, MAL31, KTA1, GLK1, MXR2,
ADY2, ADP1, BPH1, RBK1, SOL2, KIN82, HMRA1, ADY3, HBT1, FMP45, YDL218W, GDH2, DLD1, CLB3, STF1, VCX1, HNT1, IWR1, TMA17, UBX3, NDE2, MRK1, MDH3, DIA3, OSH2,
GCV1, REG1, NRG1, BAP3, FMP16, YCF1, SEC5, SDH4, COQ4, CRF1, HEM1, MET32, AKR1, GLO2, PMP3, MTH1, DPL1, PFU1, HXT7, HXT6, HXT3, ARH1, COI1, RVS167, IAT4,
SPT3, NCB2, HPT1, DIT2, CAD1, PPZ2, TSA2, TOM1, SEC20, GRH1, SNA2, SIT1, PRB1, RIP1, GLC3, FAA2, YAT2, SAP1, PIC2, CEM1, VHR2, RRT13, RGI1, AVT6, PDA1,
AGP3, AQY3, FET5, HAC1, AGX1, GSY1, AIP5, IGD1, BNA6, HXK1, PDE1, VID30, MIG2, SIP2, POX1, MDS3, YGL193C, XRN1, SUT1, RCK1, AMS1, GPG1, ARO5, MIG1, JAC1,
ATE1, BRP1, CDH1, STF2, IMO32, GSC2, NQM1, MUP1, GID10, ROM1, PDC6, GPC1, YGR201C, SPG1, MPC3, SOL4, GND2, YGR266W, YTA7, IMA1, ARN2, ARN1, AIM17, APM2, QCR10,
LEU5, PUT2, HXT4, HXT1, HXT5, KIC1, YCK1, YHR138C, SPS100, PEX18, ERG9, AIM46, SOA1, POT1, GUT2, OM45, FYV10, AIM19, RGI2, SYG1, MET30, YIR016W, IRC24, YJL215C, OPT1,
PHO90, MNN5, ATG36, YJL163C, SNA3, IRC9, SPT10, MEF2, GSH1, TPH3, CYR1, RAV1, YJR115W, ATP2, BAT2, DAN4, JEN1, MNN4, PEX1, TPO5, KKQ8, MCR1, RCI50, HAP4, YPF1,
MSN4, RGT1, UGP1, TUL1, SPT23, RAM2, UFD4, FOX2, YKR018C, SPO14, FMP46, MRS4, GLG1, YKR075C, ECM4, TGL4, MHT1, MMP1, GTT2, JLP1, YLL056C, YCT1, YLL032C, BPT1, MMM1,
YLR001C, YLR012C, COX12, YLR046C, SRL2, CSF1, ALT1, NYV1, YPS1, DCN1, TIS11, PUT1, ACF2, GID11, TFS1, HMX1, VPS34, GSY2, BOP2, NNT1, YLR294C, DIC1, ATG33, ADE13, STP3,
VPS36, HMG2, FMP27, MSC1, NDI1, NAB6, YML116W-A, COQ5, CAC2, SML1, UBX2, PLB1, ADI1, HXT2, STB4, MAC1, AAC1, ISF1, ADH3, ATP25, PGM2, SHH3, ASI1, YMR119W-A, ADE17,
GAT2, NDE1, LDO45, NUP53, CVM1, YMR181C, GCV2, SPG5, MRPL24, ICY1, YMR196W, YMR206W, CEF1, SKY1, ESC1, GAD1, COX7, CAT8, TDA1, YME2, UBP15, PEX6, PFA3, VNX1, ZIM17,
BXI1, MRX6, MET2, GOR1, SQS1, PSY2, YNL194C, YNL165W, MPF1, YNL134C, DCP2, YNL115C, PHO23, NST1, POR1, LAP2, IDH1, SSN8, RCM1, ARK1, PBI2, HEF3, CIT1, ATO2, YNR014W,
BDS1, YOL163W, YOL153C, ALR1, COQ3, ATG34, RRT8, SMC5, LAG2, CMK2, HRD1, RTS1, YOR015W, CRS5, SHE4, GLO4, CUE5, NOB1, YOR062C, GYP1, TGL5, TCB1, CAT5, VPS17, PNS1,
DCS2, GAC1, SYC1, SER1, TUF1, AIM41, TUM1, RDL1, YPK9, SCD5, MNE1, CIR2, ATF1, FIT2, FIT3, SAM3, PLC1, USV1, GRE1, FMP40, PCL8, CTI6, ATG5, YPL113C, CAR1,
ELP4, MGR2, PNG1, EEB1, YDC1, BRO1, MOT1, SUR1, LEE1, ISM1, PHO85, SKS1, RMI1, RAD1, IRC15, NCR1, LSP1, ICL2, ATH1, YOP1, GLN1, NVJ2, ISR1, GPH1, SGV1,
GDB1, QCR2, YPR196W, GDH3, BDH2, BDH1, ACS1, BOL1, GCV3, CYC3, FRT2, ADE1, UIP3, OSH1, FLO1, PKC1, MRX3, SSA3, RRT1, YBL029C-A, NTH2, SCO1, REG2, RFS1, YBR053C,
TIP1, BAP2, IST2, ALY2, RTT101

Microarray analysis - WT vs TF Deletion (indirect evidence; Haugen 2004, PMID 15575969). Strain BY4741. Condition: Grown in synthetic complete (SC) medium at 30°C to a density of 10^7 cells per mL. Transcription factor gene deletion. Genes negatively regulated (36):
CIT2, HSP30, AAD4, UPS3, MIG3, NUP157, PTR3, YGR079W, MDR1, KEL2, MAL11, RPN10, TRM2, SRP40, BAS1, VPS13, ERG3, YLR152C, IRC20, YLR419W, AMD1, YAP1, YNL190W, ESBP6, RLP7,
IRC23, RAT1, GCY1, YRR1, YOR289W, MDL2, GLD1, PTA1, CDC15, YAT1, SLA1

Microarray analysis - WT vs TF Deletion (indirect evidence; Haugen 2004, PMID 15575969). Strain BY4741. Condition: Grown in synthetic complete (SC) medium at 30°C to a density of 10^7 cells per mL. Transcription factor gene deletion. Genes positively regulated (48):
YCR101C, RPP1B, RPS13, RPL12B, SMT3, UTR2, MNN1, SPT15, HIS2, ANK1, OLE1, ALK1, RPL26B, BTN2, RPS0A, MES1, RPL27A, VPS29, RPS21B, MET3, HAM1, BUD4, MRPL31, MLO50, ECI1,
SFH1, YML084W, RPL6A, CSM3, TVP18, POL2, RPL9B, RPL25, RPS19A, PHM7, RPP2A, RPL3, SEY1, DCI1, WTM2, MPD1, PRT1, RPL33A, RLF2, RPL43A, RPL11A, RPS23B, RFA1

Microarray analysis - WT vs TF Deletion (indirect evidence; Reimand 2010, PMID 20385592). Strain BY4741; S288C; R1158. Condition: Standard YPD conditions Dataset ewxtracted from The Longhorn Array Database (LAD). Transcription factor gene deletion. Genes positively regulated (139):
YBR089W, GRS1, GPX2, GET3, FAD1, YDR034C-A, BMH2, UME6, ADK1, MRP1, RAD23, SMB1, UBC6, GLC7, GDI1, YER138W-A, YFL068W, WWM1, RPN11, YFR006W, PTR3, EMC4, YGL039W, SCL1, THG1,
YGR026W, PIL1, PHB1, TOS2, FOL2, UPA1, ARD1, ARG4, PAN5, YHR145C, YHR219W, MET18, SEC28, AGE2, GVP36, ERG20, MRX12, BAT2, ADD66, YKT6, MCR1, SHE2, CAP1, MET14, MTD1,
ICT1, ERG27, YLR101C, YLR269C, COQ11, ADE13, DCR2, REH1, BER1, SPP382, MAG2, CAR2, RPS1A, ERO1, TUB3, DAT1, COQ5, YOX1, TRM12, GLO1, TAF4, YMR027W, ARG7, UBX4, ABF2,
AIP1, YMR099C, HFD1, TIF34, DDR48, CIK1, ROT1, ERG8, DSK2, ABZ2, PRE5, MSB3, PCL1, PDR17, RHO2, END3, COG5, NRM1, MRPL50, POP2, PAU20, YOL150C, CDC33, MCH4, WRS1,
RRT8, CSI2, CKB2, WHI2, CDC21, SPR1, SSP2, ESA1, FSH3, MUM3, RPL20B, GNT1, SCP1, MRS6, NDD1, PHR1, HSP82, SSO1, CBP3, RKM1, AFT2, OXR1, TIM50, LCL1, KTR6,
RMI1, SWI1, SUT2, TIF5, SPE3, LTP1, CLB5, NAT3, KRE6, YBL107W-A, SAS3, PIN4, YLR035C-A, YPL257W-B

Microarray analysis - WT vs TF Deletion (indirect evidence; Reimand 2010, PMID 20385592). Strain BY4741; S288C; R1158. Condition: Standard YPD conditions Dataset ewxtracted from The Longhorn Array Database (LAD). Transcription factor gene deletion. Genes negatively regulated (52):
PHO5, SIF2, ALG1, HSL7, SNF5, SSK22, AHK1, YDL071C, MTF2, KCS1, YDR061W, PAU2, ZRT1, SAE2, CCM1, TAF1, RRF1, UBA4, SPL2, EGH1, VTH2, YJL215C, MEF2, BIR1, HIR3,
KKQ8, YJU2, SMY1, LPX2, RQT4, PRP19, RIX7, MEF1, YLR156W, MSS1, MIH1, FAR3, HOT1, YMR254C, YOR008C-A, YOR019W, SPR2, SRL4, YAR070C, PHO11, SRO77, EDE1, YBR013C, RDH54, CHM7,
YCL022C, YFL013W-A

Regulon: ARR1 regulon
Systematic name: YPR199C
Product: Arr1p
